Reaction: ATP + BAES-MONOMER = ADP + PHOSPHO-BAES
Not balanced or not checked.
Compounds:
- ATP (MNXM3; chebi:30616), C10H12N5O13P3, charge -4, SMILES NC1=NC=NC2=C1N=CN2[C@@H]1O[C@H](COP(=O)([O-])OP(=O)([O-])OP(=O)([O-])[O-])[C@@H](O)[C@H]1O
- BAES-MONOMER (MNXM491710; seedM:cpd28700)
- ADP (MNXM40333; chebi:456216), C10H12N5O10P2, charge -3, SMILES NC1=NC=NC2=C1N=CN2[C@@H]1O[C@H](COP(=O)([O-])OP(=O)([O-])[O-])[C@@H](O)[C@H]1O
- PHOSPHO-BAES (MNXM680513; seedM:cpd29490)

The same reaction in each source database:
- ModelSEED: ATP + BAES-MONOMER = ADP + PHOSPHO-BAES

Names: BAES-RXN.c

Source identifiers: ModelSEED rxn27730
MetaNetX MNXR178113
